Organism: Pseudomonas putida (strain ATCC 47054 / DSM 6125 / CFBP 8728 / NCIMB 11950 / KT2440)

Sub-pathway: sn-glycerol 3-phosphate from glycerol
Step 1 of 1: Glycerol kinase, gene glpK (PP_1075), UniProt Q88NX8, EC 2.7.1.30
  glycerol + ATP = sn-glycerol 3-phosphate + ADP + H(+) [RHEA:21644]
  Regulation: Inhibited by fructose 1,6-bisphosphate (FBP).
  Evidence for the pathway: by sequence model

Pathway: glycerol degradation via glycerol kinase pathway (polyol metabolism) in Pseudomonas putida (strain ATCC 47054 / DSM 6125 / CFBP 8728 / NCIMB 11950 / KT2440).
